Tetrahydrofolate interconversion in Clostridium kluyveri (strain NBRC 12016)

Class: One-carbon metabolism

Member: Formate--tetrahydrofolate ligase, gene fhs (CKR_0385), UniProt B9DYW1, EC 6.3.4.3
  (6S)-5,6,7,8-tetrahydrofolate + formate + ATP = (6R)-10-formyltetrahydrofolate + ADP + phosphate [RHEA:20221]
  Evidence for the pathway: by sequence model
Member: Serine hydroxymethyltransferase, gene glyA (CKR_1180), UniProt B9E156, EC 2.1.2.1
  (6R)-5,10-methylene-5,6,7,8-tetrahydrofolate + glycine + H2O = (6S)-5,6,7,8-tetrahydrofolate + L-serine [RHEA:15481]
  Cofactors: pyridoxal 5'-phosphate
  Location: Cytoplasm
  Evidence for the pathway: by sequence model
